Curated chemical-gene interactions, Comparative Toxicogenomics Database (part 9 of 11)
Organism: Homo sapiens

- the compound affects bile acid metabolic process, in Hepatocytes, Cell Line, Tumor (PMID 35149083)
- [the compound affects bile acid metabolic process] which results in decreased abundance of glycolithocholic acid, in Hepatocytes, Cell Line, Tumor (PMID 35149083)
- [the compound affects bile acid metabolic process] which results in decreased abundance of glycoursodeoxycholic acid, in Hepatocytes, Cell Line, Tumor (PMID 35149083)
- [the compound affects bile acid metabolic process] which results in decreased abundance of Lithocholic Acid, in Hepatocytes, Cell Line, Tumor (PMID 35149083)
- [the compound affects bile acid metabolic process] which results in decreased abundance of muricholic acid, in Hepatocytes, Cell Line, Tumor (PMID 35149083)
- [the compound affects bile acid metabolic process] which results in decreased abundance of Ursodeoxycholic Acid, in Hepatocytes, Cell Line, Tumor (PMID 35149083)
- [the compound affects bile acid metabolic process] which results in increased abundance of Glycocholic Acid, in Hepatocytes, Cell Line, Tumor (PMID 35149083)
- [the compound affects bile acid metabolic process] which results in increased abundance of Glycodeoxycholic Acid, in Hepatocytes, Cell Line, Tumor (PMID 35149083)
- [the compound affects bile acid metabolic process] which results in increased abundance of Taurochenodeoxycholic Acid, in Hepatocytes, Cell Line, Tumor (PMID 35149083)
- the compound inhibits the reaction [Colforsin results in increased cAMP biosynthetic process], in Trophoblasts, Cell Line, Transformed (PMID 29802914)
- Colforsin inhibits the reaction [the compound results in increased cAMP metabolic process], in Trophoblasts, Cell Line, Transformed (PMID 29802914)
- Colforsin inhibits the reaction [[the compound results in increased cAMP metabolic process] which results in decreased abundance of Cyclic AMP], in Trophoblasts, Cell Line, Transformed (PMID 29802914)
- the compound results in increased cAMP metabolic process, in Trophoblasts, Cell Line, Transformed (PMID 29802914)
- [the compound results in increased cAMP metabolic process] which results in decreased abundance of Cyclic AMP, in Trophoblasts, Cell Line, Transformed (PMID 29802914)
- the compound affects cardiac muscle cell contraction, in Induced Pluripotent Stem Cells, Myocytes, Cardiac (PMID 31059573)
- artenimol inhibits the reaction [the compound results in increased cell death], in Hepatocytes, Cell Line (PMID 27939985)
- benzyloxycarbonylvalyl-alanyl-aspartyl fluoromethyl ketone affects the reaction [[CYP2E1 protein affects the susceptibility to the compound] which affects cell death], in Hep G2 Cells (PMID 33017621)
- benzyloxycarbonylvalyl-alanyl-aspartyl fluoromethyl ketone affects the reaction [FXN protein affects the reaction [[CYP2E1 protein affects the susceptibility to the compound] which affects cell death]], in Hep G2 Cells (PMID 33017621)
- [CYP2E1 protein affects the susceptibility to the compound] which affects cell death, in Hep G2 Cells (PMID 33017621)
- erastin affects the reaction [[CYP2E1 protein affects the susceptibility to the compound] which affects cell death], in Hep G2 Cells (PMID 33017621)
- the compound results in increased cell death, in Liver, Cell Line (PMID 25881548)
- the compound results in increased cell death, in Hepatocytes, Cell Line (PMID 27939985)
- the compound results in increased cell death, in Neurons, Cell Line, Tumor (PMID 28385499)
- the compound results in increased cell death, in Human Umbilical Vein Endothelial Cells (PMID 26177723)
- ferrostatin-1 affects the reaction [[CYP2E1 protein affects the susceptibility to the compound] which affects cell death], in Hep G2 Cells (PMID 33017621)
- FXN protein affects the reaction [[CYP2E1 protein affects the susceptibility to the compound] which affects cell death], in Hep G2 Cells (PMID 33017621)
- [NR1H4 protein co-treated with artenimol] inhibits the reaction [the compound results in increased cell death], in Hepatocytes, Cell Line (PMID 27939985)
- Quercetin inhibits the reaction [the compound results in increased cell death], in Liver, Cell Line (PMID 25881548)
- Sirolimus affects the reaction [[CYP2E1 protein affects the susceptibility to the compound] which affects cell death], in Hep G2 Cells (PMID 33017621)
- Sirolimus affects the reaction [FXN protein affects the reaction [[CYP2E1 protein affects the susceptibility to the compound] which affects cell death]], in Hep G2 Cells (PMID 33017621)
- the compound results in increased cell differentiation, in Embryonic Stem Cells, Cells, Cultured (PMID 19919524)
- HBEGF protein inhibits the reaction [the compound results in increased cell differentiation], in Embryonic Stem Cells, Cells, Cultured (PMID 19919524)
- allyl methyl sulfide inhibits the reaction [the compound results in decreased cell growth], in Hepatocytes, Cell Line (PMID 29694836)
- allyl sulfide analog inhibits the reaction [the compound results in decreased cell growth], in Hepatocytes, Cell Line (PMID 29694836)
- the compound results in decreased cell growth, in Human Umbilical Vein Endothelial Cells (PMID 26177723)
- the compound results in decreased cell growth, in Hepatocytes, Cell Line (PMID 29694836)
- CCL2 protein affects the reaction [the compound results in increased cell migration], in HCT116 Cells (PMID 26014148)
- CCR2 protein affects the reaction [the compound results in increased cell migration], in HCT116 Cells (PMID 26014148)
- CTNNB1 protein affects the reaction [the compound results in increased cell migration], in HCT116 Cells (PMID 26014148)
- the compound results in increased cell migration, in HCT116 Cells (PMID 26014148)
- the compound results in increased cell migration, in Colon, Cell Line, Tumor (PMID 26014148)
- Betaine inhibits the reaction [the compound results in increased cell population proliferation], in MCF-7 Cells (PMID 32418914)
- [the compound co-treated with Nicotine] results in decreased cell population proliferation, in Placenta, Trophoblasts, Cell Line, Tumor (PMID 24201001)
- the compound inhibits the reaction [Carbachol results in increased cell population proliferation], in Astrocytes, Cell Line, Tumor (PMID 15255942)
- the compound inhibits the reaction [[cupric chloride co-treated with di(2-picolyl)amine-3(bromoacetyl)coumarin] results in decreased cell population proliferation], in MCF-7 Cells (PMID 29803612)
- the compound inhibits the reaction [[cupric chloride co-treated with di(2-picolyl)amine-3(bromoacetyl)coumarin] results in decreased cell population proliferation], in HCT116 Cells (PMID 29803612)
- the compound inhibits the reaction [[cupric chloride co-treated with di(2-picolyl)amine-3(bromoacetyl)coumarin] results in decreased cell population proliferation], in Lymphocytes (PMID 29803612)
- the compound results in decreased cell population proliferation, in Trophoblasts, Cell Line (PMID 24374569)
- the compound results in decreased cell population proliferation, in Hep G2 Cells (PMID 24769256, 27989594)
- the compound results in increased cell population proliferation, in MCF-7 Cells (PMID 28763032, 32418914)
- salvianolic acid B inhibits the reaction [the compound results in decreased cell population proliferation], in Hep G2 Cells (PMID 24769256, 27989594)
- the compound affects cellular calcium ion homeostasis, in Neurons, Cell Line, Tumor (PMID 33516933)
- SLC8A3 protein inhibits the reaction [the compound affects cellular calcium ion homeostasis], in Neurons, Cell Line, Tumor (PMID 33516933)
- [CYP2E1 protein affects the susceptibility to the compound] which affects cellular iron ion homeostasis, in Hep G2 Cells, Mitochondria (PMID 33017621)
- erastin affects the reaction [FXN protein affects the reaction [[CYP2E1 protein affects the susceptibility to the compound] which affects cellular iron ion homeostasis]], in Hep G2 Cells, Mitochondria (PMID 33017621)
- FXN protein affects the reaction [[CYP2E1 protein affects the susceptibility to the compound] which affects cellular iron ion homeostasis], in Hep G2 Cells, Mitochondria (PMID 33017621)
- 3-(2,4-dichloro-5-methoxyphenyl)-2-sulfanyl-4(3H)-quinazolinone inhibits the reaction [the compound results in decreased cellular metabolic process], in Hep G2 Cells (PMID 35158046)
- 3-(2,4-dichloro-5-methoxyphenyl)-2-sulfanyl-4(3H)-quinazolinone inhibits the reaction [the compound results in decreased cellular metabolic process], in Liver, Cell Line, Tumor (PMID 35158046)
- Arbutin inhibits the reaction [the compound results in decreased cellular metabolic process], in Hep G2 Cells (PMID 34346143)
- benzyloxycarbonylvalyl-alanyl-aspartyl fluoromethyl ketone inhibits the reaction [the compound results in decreased cellular metabolic process], in Hepatocytes, Cell Line, Transformed (PMID 34474091)
- Betaine inhibits the reaction [the compound results in increased cellular metabolic process], in MCF-7 Cells (PMID 32418914)
- DNM1L protein affects the reaction [the compound results in decreased cellular metabolic process], in Hep G2 Cells (PMID 35158046)
- DNM1L protein affects the reaction [the compound results in decreased cellular metabolic process], in Liver, Cell Line, Tumor (PMID 35158046)
- the compound results in decreased cellular metabolic process, in Neurons, Cell Line, Tumor (PMID 32061760, 33516933)
- the compound results in decreased cellular metabolic process, in Hepatocytes, Cell Line, Transformed (PMID 34192554, 34474091)
- the compound results in decreased cellular metabolic process, in Hep G2 Cells (PMID 34346143, 35158046, 39988212)
- the compound results in decreased cellular metabolic process, in Hepatocytes, Cell Line, Tumor (PMID 35149083)
- the compound results in decreased cellular metabolic process, in Liver, Cell Line, Tumor (PMID 35158046)
- the compound results in decreased cellular metabolic process, in A549 Cells (PMID 35478211)
- the compound results in decreased cellular metabolic process, in Liver, Cell Line (PMID 19778255)
- the compound results in decreased cellular metabolic process, in Stomach, Epithelial Cells, Cell Line (PMID 38341112)
- the compound results in increased cellular metabolic process, in MCF-7 Cells (PMID 32418914)
- Glutathione inhibits the reaction [the compound results in decreased cellular metabolic process], in A549 Cells (PMID 35478211)
- GSK872 inhibits the reaction [the compound results in decreased cellular metabolic process], in Hepatocytes, Cell Line, Transformed (PMID 34474091)
- NFATC4 protein affects the reaction [the compound results in decreased cellular metabolic process], in Hepatocytes, Cell Line, Transformed (PMID 34192554)
- Omeprazole inhibits the reaction [the compound results in decreased cellular metabolic process], in Stomach, Epithelial Cells, Cell Line (PMID 38341112)
- [Plant Extracts results in increased abundance of Polyphenols] inhibits the reaction [the compound results in decreased cellular metabolic process], in Liver, Cell Line (PMID 19778255)
- Silybin affects the reaction [DNM1L protein affects the reaction [the compound results in decreased cellular metabolic process]], in Hep G2 Cells (PMID 35158046)
- Silybin affects the reaction [DNM1L protein affects the reaction [the compound results in decreased cellular metabolic process]], in Liver, Cell Line, Tumor (PMID 35158046)
- Silybin inhibits the reaction [the compound results in decreased cellular metabolic process], in Hep G2 Cells (PMID 35158046)
- Silybin inhibits the reaction [the compound results in decreased cellular metabolic process], in Liver, Cell Line, Tumor (PMID 35158046)
- Silymarin inhibits the reaction [the compound results in decreased cellular metabolic process], in Hep G2 Cells (PMID 34346143)
- SLC8A3 protein inhibits the reaction [the compound results in decreased cellular metabolic process], in Neurons, Cell Line, Tumor (PMID 33516933)
- Staurosporine promotes the reaction [the compound results in decreased cellular metabolic process], in Hep G2 Cells (PMID 35158046)
- Staurosporine promotes the reaction [the compound results in decreased cellular metabolic process], in Liver, Cell Line, Tumor (PMID 35158046)
- valspodar promotes the reaction [the compound results in decreased cellular metabolic process], in A549 Cells (PMID 35478211)
- verlukast promotes the reaction [the compound results in decreased cellular metabolic process], in A549 Cells (PMID 35478211)
- the compound inhibits the reaction [[cupric chloride co-treated with di(2-picolyl)amine-3(bromoacetyl)coumarin] results in increased cellular response to DNA damage stimulus], in Lymphocytes (PMID 29803612)
- [1,2-dichloroethylene results in decreased cellular response to organic cyclic compound] results in decreased susceptibility to [2,3,3',4,4'-pentachlorobiphenyl co-treated with the compound], in Liver, Cell Line, Tumor (PMID 32199159)
- [1,2-dichloroethylene results in decreased cellular response to organic cyclic compound] results in decreased susceptibility to [2,3',4,4',5-pentachlorobiphenyl co-treated with the compound], in Liver, Cell Line, Tumor (PMID 32199159)
- 3-(3,4-dimethoxyphenyl)propenoic acid inhibits the reaction [the compound results in increased cholesterol biosynthetic process], in Hepatocytes, Cell Line (PMID 29940154)
- artenimol inhibits the reaction [the compound results in increased cholesterol biosynthetic process], in Hepatocytes, Cell Line (PMID 27939985)
- artenimol promotes the reaction [NR1H4 protein inhibits the reaction [the compound results in increased cholesterol biosynthetic process]], in Hepatocytes, Cell Line (PMID 27939985)
- the compound results in increased cholesterol biosynthetic process, in Hepatocytes, Cell Line (PMID 27939985, 29940154)
- NR1H4 protein inhibits the reaction [the compound results in increased cholesterol biosynthetic process], in Hepatocytes, Cell Line (PMID 27939985)
- NR1H4 protein promotes the reaction [artenimol inhibits the reaction [the compound results in increased cholesterol biosynthetic process]], in Hepatocytes, Cell Line (PMID 27939985)
- the compound promotes the reaction [APOE protein results in increased cholesterol efflux], in Fetus, Astrocytes, Cells, Cultured (PMID 17478430)
- the compound results in increased cholesterol efflux, in Fetus, Astrocytes, Cells, Cultured (PMID 17478430)
- [HECTD4 gene SNP affects the susceptibility to the compound] which results in decreased cholesterol homeostasis, in Serum (PMID 35713687)
- [[HECTD4 gene SNP affects the susceptibility to the compound] which results in decreased cholesterol homeostasis] which results in decreased abundance of Cholesterol, HDL, in Serum (PMID 35713687)
- the compound affects cholesterol metabolic process, in Hepatocytes, Cell Line, Transformed (PMID 34474091)
- [the compound affects cholesterol metabolic process] which results in increased abundance of Cholesterol, in Hepatocytes, Cell Line, Transformed (PMID 34474091)
- pterostilbene inhibits the reaction [[the compound affects cholesterol metabolic process] which results in increased abundance of Cholesterol], in Hepatocytes, Cell Line, Transformed (PMID 34474091)
- RIPK3 protein inhibits the reaction [pterostilbene inhibits the reaction [[the compound affects cholesterol metabolic process] which results in increased abundance of Cholesterol]], in Hepatocytes, Cell Line, Transformed (PMID 34474091)
- the compound affects cortisol metabolic process, in Adrenal Glands, Cell Line, Tumor (PMID 34454011)
- [the compound affects cortisol metabolic process] which results in increased abundance of Hydrocortisone, in Adrenal Glands, Cell Line, Tumor (PMID 34454011)
- CAT gene inhibits the reaction [the compound results in decreased embryonic body morphogenesis], in Embryo, Mammalian, Torso (PMID 26074427)
- the compound results in decreased establishment of skin barrier, in Skin (PMID 26778740)
- [Propofol affects ethanol metabolic process] which results in decreased abundance of the compound, in Ovary, Cell Line, Tumor (PMID 36207479)
- [CYP2E1 protein affects the susceptibility to the compound] which affects ferroptosis, in Hep G2 Cells (PMID 33017621)
- FXN protein affects the reaction [[CYP2E1 protein affects the susceptibility to the compound] which affects ferroptosis], in Hep G2 Cells (PMID 33017621)
- [HECTD4 gene SNP affects the susceptibility to the compound] which results in decreased glucose homeostasis, in Serum (PMID 35713687)
- [[HECTD4 gene SNP affects the susceptibility to the compound] which results in decreased glucose homeostasis] which results in decreased abundance of Blood Glucose, in Serum (PMID 35713687)
- 2-(2-amino-3-methoxyphenyl)-4H-1-benzopyran-4-one inhibits the reaction [Quercetin inhibits the reaction [the compound results in decreased glutathione biosynthetic process]], in Hepatocytes, Cells, Cultured (PMID 17433488)
- the compound results in decreased glutathione biosynthetic process, in Hepatocytes, Cells, Cultured (PMID 17433488, 19325051)
- ferrous sulfate promotes the reaction [the compound results in decreased glutathione biosynthetic process], in Hepatocytes, Cells, Cultured (PMID 19325051)
- Hemin inhibits the reaction [the compound results in decreased glutathione biosynthetic process], in Hepatocytes, Cells, Cultured (PMID 17433488)
- Quercetin affects the reaction [ferrous sulfate promotes the reaction [the compound results in decreased glutathione biosynthetic process]], in Hepatocytes, Cells, Cultured (PMID 19325051)
- Quercetin inhibits the reaction [the compound results in decreased glutathione biosynthetic process], in Hepatocytes, Cells, Cultured (PMID 17433488, 19325051)
- [SB 203580 co-treated with 2-(2-amino-3-methoxyphenyl)-4H-1-benzopyran-4-one] inhibits the reaction [Quercetin inhibits the reaction [the compound results in decreased glutathione biosynthetic process]], in Hepatocytes, Cells, Cultured (PMID 17433488)
- SB 203580 inhibits the reaction [Quercetin inhibits the reaction [the compound results in decreased glutathione biosynthetic process]], in Hepatocytes, Cells, Cultured (PMID 17433488)
- tricarbonyldichlororuthenium (II) dimer inhibits the reaction [the compound results in decreased glutathione biosynthetic process], in Hepatocytes, Cells, Cultured (PMID 19325051)
- zinc protoporphyrin inhibits the reaction [Quercetin inhibits the reaction [the compound results in decreased glutathione biosynthetic process]], in Hepatocytes, Cells, Cultured (PMID 17433488)
- zinc protoporphyrin promotes the reaction [the compound results in decreased glutathione biosynthetic process], in Hepatocytes, Cells, Cultured (PMID 17433488)
- 2-phenylacetylenesulfonamide inhibits the reaction [solanesol inhibits the reaction [the compound results in decreased glutathione metabolic process]], in Hepatocytes, Cell Line (PMID 25645596)
- 2-phenylacetylenesulfonamide inhibits the reaction [solanesol inhibits the reaction [[the compound results in decreased glutathione metabolic process] which results in decreased abundance of Glutathione]], in Hepatocytes, Cell Line (PMID 25645596)
- Arbutin inhibits the reaction [[the compound affects glutathione metabolic process] which results in decreased abundance of Glutathione], in Hep G2 Cells (PMID 34346143)
- the compound affects glutathione metabolic process, in Hepatocytes, Cells, Cultured (PMID 21525764)
- the compound affects glutathione metabolic process, in Hepatocytes, Cell Line, Transformed (PMID 34474091)
- the compound affects glutathione metabolic process, in Hep G2 Cells (PMID 34346143)
- [the compound affects glutathione metabolic process] which results in decreased abundance of Glutathione, in Hepatocytes, Cells, Cultured (PMID 21525764)
- [the compound affects glutathione metabolic process] which results in decreased abundance of Glutathione, in Hepatocytes, Cell Line, Transformed (PMID 34474091)
- [the compound affects glutathione metabolic process] which results in decreased abundance of Glutathione, in Hep G2 Cells (PMID 34346143)
- the compound results in decreased glutathione metabolic process, in Hepatocytes, Cell Line (PMID 25645596)
- [the compound results in decreased glutathione metabolic process] which results in decreased abundance of Glutathione, in Hepatocytes, Cell Line (PMID 25645596)
- the compound results in increased glutathione metabolic process, in Hep G2 Cells (PMID 35595033)
- the compound results in increased glutathione metabolic process, in Hepatocytes, Cell Line (PMID 35595033)
- [the compound results in increased glutathione metabolic process] which results in decreased abundance of Glutathione, in Hep G2 Cells (PMID 35595033)
- [the compound results in increased glutathione metabolic process] which results in decreased abundance of Glutathione, in Hepatocytes, Cell Line (PMID 35595033)
- pterostilbene inhibits the reaction [[the compound affects glutathione metabolic process] which results in decreased abundance of Glutathione], in Hepatocytes, Cell Line, Transformed (PMID 34474091)
- RIPK3 protein inhibits the reaction [pterostilbene inhibits the reaction [[the compound affects glutathione metabolic process] which results in decreased abundance of Glutathione]], in Hepatocytes, Cell Line, Transformed (PMID 34474091)
- Silybin inhibits the reaction [the compound results in increased glutathione metabolic process], in Hep G2 Cells (PMID 35595033)
- Silybin inhibits the reaction [the compound results in increased glutathione metabolic process], in Hepatocytes, Cell Line (PMID 35595033)
- Silybin inhibits the reaction [[the compound results in increased glutathione metabolic process] which results in decreased abundance of Glutathione], in Hep G2 Cells (PMID 35595033)
- Silybin inhibits the reaction [[the compound results in increased glutathione metabolic process] which results in decreased abundance of Glutathione], in Hepatocytes, Cell Line (PMID 35595033)
- Silymarin inhibits the reaction [[the compound affects glutathione metabolic process] which results in decreased abundance of Glutathione], in Hep G2 Cells (PMID 34346143)
- solanesol inhibits the reaction [the compound results in decreased glutathione metabolic process], in Hepatocytes, Cell Line (PMID 25645596)
- solanesol inhibits the reaction [[the compound results in decreased glutathione metabolic process] which results in decreased abundance of Glutathione], in Hepatocytes, Cell Line (PMID 25645596)
- tin protoporphyrin IX inhibits the reaction [solanesol inhibits the reaction [the compound results in decreased glutathione metabolic process]], in Hepatocytes, Cell Line (PMID 25645596)
- tin protoporphyrin IX inhibits the reaction [solanesol inhibits the reaction [[the compound results in decreased glutathione metabolic process] which results in decreased abundance of Glutathione]], in Hepatocytes, Cell Line (PMID 25645596)
- [Nicotine co-treated with the compound] results in increased glutathione transferase activity, in Placenta (PMID 32113805)
- CAT gene inhibits the reaction [the compound results in decreased head morphogenesis], in Embryo, Mammalian, Head (PMID 26074427)
- the compound results in increased histone H3-K4 dimethylation, in Hepatocytes, Cell Line, Tumor (PMID 35149083)
- the compound results in increased histone H3-K4 methylation, in Hepatocytes, Cell Line, Tumor (PMID 35149083)
- the compound results in increased histone H3-K4 trimethylation, in T-Lymphocytes (PMID 24899502)
- the compound results in increased histone H3-K9 acetylation, in T-Lymphocytes (PMID 24899502)
- the compound results in decreased histone H3-K9 trimethylation, in T-Lymphocytes (PMID 24899502)
- CAT protein inhibits the reaction [the compound promotes the reaction [sodium arsenite results in increased hydrogen peroxide biosynthetic process]], in HT29 Cells (PMID 26220687)
- CAT protein inhibits the reaction [sodium arsenite promotes the reaction [the compound results in increased hydrogen peroxide biosynthetic process]], in HT29 Cells (PMID 26220687)
- the compound promotes the reaction [sodium arsenite results in increased hydrogen peroxide biosynthetic process], in HT29 Cells (PMID 26220687)
- the compound results in increased hydrogen peroxide biosynthetic process, in HT29 Cells (PMID 26220687)
- sodium arsenite promotes the reaction [the compound results in increased hydrogen peroxide biosynthetic process], in HT29 Cells (PMID 26220687)
- the compound results in decreased iron ion homeostasis, in Hep G2 Cells (PMID 35595033)
- the compound results in decreased iron ion homeostasis, in Hepatocytes, Cell Line (PMID 35595033)
- [the compound results in decreased iron ion homeostasis] which results in increased abundance of Iron, in Hep G2 Cells (PMID 35595033)
- [the compound results in decreased iron ion homeostasis] which results in increased abundance of Iron, in Hepatocytes, Cell Line (PMID 35595033)
- Silybin inhibits the reaction [the compound results in decreased iron ion homeostasis], in Hep G2 Cells (PMID 35595033)
- Silybin inhibits the reaction [the compound results in decreased iron ion homeostasis], in Hepatocytes, Cell Line (PMID 35595033)
- Silybin inhibits the reaction [[the compound results in decreased iron ion homeostasis] which results in increased abundance of Iron], in Hep G2 Cells (PMID 35595033)
- Silybin inhibits the reaction [[the compound results in decreased iron ion homeostasis] which results in increased abundance of Iron], in Hepatocytes, Cell Line (PMID 35595033)
- allyl methyl sulfide inhibits the reaction [the compound results in increased lactate dehydrogenase activity], in Hepatocytes, Cell Line (PMID 29694836)
- allyl sulfide analog inhibits the reaction [the compound results in increased lactate dehydrogenase activity], in Hepatocytes, Cell Line (PMID 29694836)
- allyl sulfide inhibits the reaction [the compound results in increased lactate dehydrogenase activity], in Hepatocytes, Cell Line (PMID 29694836)
- artenimol inhibits the reaction [the compound results in increased lactate dehydrogenase activity], in Hepatocytes, Cell Line (PMID 27939985)
- artenimol promotes the reaction [NR1H4 protein inhibits the reaction [the compound results in increased lactate dehydrogenase activity]], in Hepatocytes, Cell Line (PMID 27939985)
- the compound results in increased lactate dehydrogenase activity, in Hepatocytes, Cell Line (PMID 27939985, 29694836)
- the compound results in increased lactate dehydrogenase activity, in Liver (PMID 16208625)
- the compound results in increased lactate dehydrogenase activity, in Hepatocytes, Cell Line, Transformed, Extracellular Space (PMID 30853489)
- the compound results in increased lactate dehydrogenase activity, in Hepatocytes, Cell Line, Transformed, Extracellular Fluid (PMID 34192554)
- Gallic Acid inhibits the reaction [the compound results in increased lactate dehydrogenase activity], in Hepatocytes, Cell Line, Transformed, Extracellular Space (PMID 30853489)
- NFATC4 protein affects the reaction [the compound results in increased lactate dehydrogenase activity], in Hepatocytes, Cell Line, Transformed, Extracellular Fluid (PMID 34192554)
- NFE2L2 protein affects the reaction [Gallic Acid inhibits the reaction [the compound results in increased lactate dehydrogenase activity]], in Hepatocytes, Cell Line, Transformed, Extracellular Space (PMID 30853489)
- NR1H4 protein inhibits the reaction [the compound results in increased lactate dehydrogenase activity], in Hepatocytes, Cell Line (PMID 27939985)
- NR1H4 protein promotes the reaction [artenimol inhibits the reaction [the compound results in increased lactate dehydrogenase activity]], in Hepatocytes, Cell Line (PMID 27939985)
- artenimol inhibits the reaction [the compound results in increased L-aspartate:2-oxoglutarate aminotransferase activity], in Hepatocytes, Cell Line (PMID 27939985)
- [the compound co-treated with DKK1 protein] affects L-aspartate:2-oxoglutarate aminotransferase activity, in Hepatocytes, Cell Line (PMID 30976847)
- the compound results in increased L-aspartate:2-oxoglutarate aminotransferase activity, in Hepatocytes, Cell Line (PMID 27939985)
- the compound results in increased L-aspartate:2-oxoglutarate aminotransferase activity, in Hepatocytes, Cell Line, Transformed, Extracellular Space (PMID 30853489)
- the compound results in increased L-aspartate:2-oxoglutarate aminotransferase activity, in Hepatocytes, Cell Line, Transformed, Extracellular Fluid (PMID 34192554)

Compound: Ethanol (MeSH D000431)
